# L-proline betaine:[Co(I) quaternary-amine-specific corrinoid protein] Co-methyltransferase
KEGG reaction R13185

[Equation]
Stachydrine + Co(I) corrinoid protein <=> Methyl-Co(III) corrinoid protein + N-Methyl-L-proline

[Compounds]
* Methyl-Co(III) corrinoid protein (C06020, C20H3CoN4R21)
* Co(I) corrinoid protein (C06021, C19CoN4R21)
* Stachydrine (C10172, C7H13NO2)
* N-Methyl-L-proline (C22223)

[Substrate-product pairs]
* Stachydrine / N-Methyl-L-proline (RC02349)

[Enzymes]
* proline betaine---corrinoid protein Co-methyltransferase (EC 2.1.1.388)

[Cross-references]
* RHEA: 75882
